Kinetic measurements of one enzymatic reaction
Rattus norvegicus: dihydropyrimidine dehydrogenase (NADP+) (EC 1.3.1.2).
  - reverse direction; rate law Michaelis-Menten; recombinant; pH 7.4, 37 °C; Vmax 9.167e-08 mol s^-1 g^-1, Km(Thymine) 0.000113 M, concentration(NADPH) 0.0001667 M, concentration(Thymine) 0 to 0.0001333 M
  - reverse direction; rate law Michaelis-Menten; recombinant; pH 7.4, 37 °C; Vmax 9.167e-08 mol s^-1 g^-1, Km(NADPH) 6.5e-05 M, concentration(NADPH) 0 to 0.0001667 M, concentration(Thymine) 0.0001333 M
Rattus norvegicus: dihydropyrimidine dehydrogenase (NADP+) (EC 1.3.1.2), Dpyd (O89000). Source: Purification and properties of dihydrothymine dehydrogenase from rat liver (PMID 7451435).
  - reverse direction; tissue liver; cofactor FAD, Fe2+; rate law Michaelis-Menten; pH 7.4, 37 °C; Km(Thymine) 2.6e-06 M, Vmax 0.00049 katal g^-1, concentration(NADPH) 0.00024 M, concentration(Thymine) 2e-05 M
  - forward direction; tissue liver; cofactor Fe2+, FAD; rate law Michaelis-Menten; pH 7.4, 37 °C; concentration(NADP+) 0.0005 M, concentration(5,6-Dihydrothymine) 0.001 M, Km(5,6-Dihydrothymine) 4.3e-05 M, Vmax 2.5e-05 katal g^-1
  - reverse direction; tissue liver; cofactor FAD, Fe2+; rate law Michaelis-Menten; pH 7.4, 37 °C; Km(NADPH) 1.5e-05 M, Vmax 0.0004083 katal g^-1, concentration(Thymine) 2e-05 M, concentration(NADPH) 0.00024 M
  - forward direction; tissue liver; cofactor FAD, Fe2+; rate law Michaelis-Menten; pH 7.4, 37 °C; Km(NADP+) 3.8e-06 M, concentration(5,6-Dihydrothymine) 0.001 M, concentration(NADP+) 0.0005 M, Vmax 2.5e-05 katal g^-1

Reaction: NADP+ + 5,6-Dihydrothymine <-> H+ + Thymine + NADPH (SABIO-RK)